MIR6755 (Homo sapiens): relations recorded in Comparative Toxicogenomics Database

MIR6755 is affected by decabromodiphenyl ether [PMID 34166751].